# SH2D2A
Organism: Homo sapiens
Identifier: Q9NP31
Protein name: SH2 domain-containing protein 2A

Regulation collected from pathway and interaction resources:
LCK (Tyrosine-protein kinase Lck) activates SH2D2A [HINT, HPRD, IntAct, NetPath, NetworKIN, PhosphoPoint, PhosphoSite, REACH, RLIMS-P, SIGNOR, SPIKE, Sparser, Wang, iPTMnet, phosphoELM; PMID 10553045, 15827961, 16839418, 17570479, 18541536, 26163016, 17145710]
EGFR (Epidermal growth factor receptor) acts on SH2D2A [DOMINO, HINT, PhosphoPoint, SPIKE; PMID 16273093, 22973453]
ERBB2 (Receptor tyrosine-protein kinase erbB-2) acts on SH2D2A [DOMINO, HINT, PhosphoPoint, SPIKE; PMID 16273093, 22973453]
KDR (Vascular endothelial growth factor receptor 2) activates SH2D2A [HINT, HPRD, KEGG, Li2012, PhosphoPoint, Wang; PMID 10692392, 15962004]
DSCAM (Cell adhesion molecule DSCAM) activates SH2D2A [SIGNOR; PMID 30745319]
ITK (Tyrosine-protein kinase ITK/TSK) acts on SH2D2A [HPRD, PhosphoPoint; PMID 10587356]
TXK (Tyrosine-protein kinase TXK) acts on SH2D2A [HPRD, PhosphoPoint; PMID 10587356]
Signalling regulators without a cited paper, each activates SH2D2A: SRC [Wang]
Phosphorylation at Tyr260 by LCK [PhosphoSite]
Phosphorylation at Tyr270 by LCK [PhosphoSite]
Phosphorylation at Tyr280 by LCK [PhosphoSite, REACH, RLIMS-P, SIGNOR, Sparser; PMID 18541536, 26163016]
Phosphorylation at Tyr290 by LCK [HPRD, PhosphoSite, SIGNOR, phosphoELM; PMID 18541536]
Phosphorylation at Tyr300 by LCK [HPRD, PhosphoSite, phosphoELM]
Phosphorylation at Tyr305 by LCK [KEA, PhosphoSite, REACH, RLIMS-P, SIGNOR, Sparser; PMID 17570479, 18541536, 26163016]
Phosphorylation at Tyr315 by LCK [HPRD, PhosphoSite, phosphoELM]
Binding partners, no direction known: MAP3K2 [HINT, HPRD, Lit-BM-17, NetPath, SPIKE; PMID 11073940, 12640115, 12070153]; PLCG1 [HPRD, KEGG, Wang; PMID 10692392]

Intercellular roles and location: intracellular
NetPath pathways: Epidermal growth factor receptor (EGFR); T Cell Receptor (TCR)